Target: MOS
Organism: Homo sapiens
Identifier: P00540
Protein name: Proto-oncogene serine/threonine-protein kinase mos

Regulation collected from pathway and interaction resources:
- HSP90AA1 (Heat shock protein HSP 90-alpha) activates MOS [HINT, Lit-BM-17, Wang; PMID 32707033, 22939624, 25036637]
- MOS (Proto-oncogene serine/threonine-protein kinase mos) acts on MOS [Kinexus, phosphoELM; PMID 8622681, 9632642]
- HSP90AB1 (Heat shock protein HSP 90-beta) activates MOS [HINT, Wang; PMID 32707033]
- PRKACA (cAMP-dependent protein kinase catalytic subunit alpha) acts on MOS [phosphoELM; PMID 8622681]
- Signalling regulators without a cited paper, each activates MOS: HRAS, KRAS, MRAS, NRAS, RRAS, RRAS2 [Wang]
- Phosphorylation at Ser3 by MOS [KEA; PMID 9632642]
- Binding partners, no direction known: CALCOCO2 [HuRI, IntAct; PMID 25416956, 31515488, 32296183]; FKBP5 [HINT, IntAct, Lit-BM-17; PMID 32707033, 33961781, 25036637, 26186194]; FYN [DOMINO, SPIKE; PMID 17474147]; HOMER3 [HuRI, IntAct; PMID 21516116, 25416956, 32296183]; KRT15 [HuRI, IntAct; PMID 25416956, 32296183]; MTUS2 [HuRI, IntAct; PMID 30886144, 32296183]; PPP2R5A [HINT, HuRI, IntAct; PMID 32707033, 32296183]; TRAF1 [HuRI, IntAct; PMID 25416956, 32296183]; USHBP1 [HuRI, IntAct; PMID 25416956, 32296183]

Intercellular roles and location: intracellular, receptor